One subsystem of OptFlux repository model iTT548, a genome-scale metabolic model of an organism that the file does not name: 11 reactions and 11 genes.

- Diphosphate + Phosphoribosyl-ATP <-> Adenosine 5'-triphosphate (ATP) + 5-Phospho-alpha-D-ribose 1-diphosphate in the cytoplasm. 1-(5-phospho-D-ribosyl)-ATP:diphosphate phospho-alpha-D-ribosyl-transferase (EC 2.4.2.17), encoded by TTC1866.
- H2O + Phosphoribosyl-ATP -> Diphosphate + Hydron + Phosphoribosyl-AMP in the cytoplasm. Phosphoribosyl-ATP pyrophosphohydrolase (EC 3.6.1.31), encoded by TTC1080.
- H2O + Phosphoribosyl-AMP -> 5-(5-Phospho-D-ribosylaminoformimino)-1-(5- phosphoribosyl)- imidazole-4-carboxamide in the cytoplasm. 1-(5-phospho-D-ribosyl)-AMP 1,6-hydrolase (EC 3.5.4.19), encoded by TTC1080.
- 5-(5-Phospho-D-ribosylaminoformimino)-1-(5- phosphoribosyl)- imidazole-4-carboxamide <-> N-(5'-Phospho-D-1'-ribulosylformimino)-5- amino-1-(5''-phospho-D- ribosyl)-4-imidazolecarboxamide in the cytoplasm. N-(5'-Phospho-D-ribosylformimino)-5-amino-1- (5''-phospho-D-ribosyl)-4- imidazolecarboxamide ketol-isomerase (EC 5.3.1.16), encoded by TTC0801.
- L-Glutamine + N-(5'-Phospho-D-1'-ribulosylformimino)-5- amino-1-(5''-phospho-D- ribosyl)-4-imidazolecarboxamide -> L-Glutamate + Hydron + 1-(5'-Phosphoribosyl)-5-amino-4-imidazolecarboxamide + D-erythro-1-(Imidazol-4-yl)glycerol 3-phosphate, D-erythro-Imidazole-glycerol 3-phosphate, D-erythro-Imidazole-glycerol phosphate in the cytoplasm. Imidazole-glycerol-3-phosphate synthase (EC 2.4.2.-, 4.1.3.-), encoded by TTC0062 and TTC1079.
- D-erythro-1-(Imidazol-4-yl)glycerol 3-phosphate, D-erythro-Imidazole-glycerol 3-phosphate, D-erythro-Imidazole-glycerol phosphate -> H2O + Imidazole-acetol phosphate in the cytoplasm. D-erythro-1-(Imidazol-4-yl)glycerol 3-phosphate hydro-lyase (EC 4.2.1.19), encoded by TTC0061.
- alpha-Ketoglutaric acid + L-Histidinol phosphate <-> L-Glutamate + Imidazole-acetol phosphate in the cytoplasm. 5-Amino-2-oxopentanoate:2-oxoglutarate aminotransferase (EC 2.6.1.9), encoded by TTC0060 or TT_P0022.
- H2O + L-Histidinol phosphate -> Orthophosphate + L-Histidinol in the cytoplasm. L-Histidinol-phosphate phosphohydrolase (EC 3.1.3.15), encoded by TTC1652.
- H2O + 2 Nicotinamide adenine dinucleotide (NAD) + L-Histidinol -> L-Histidine + 3 Hydron + 2 Nicotinamide adenine dinucleotide (NADH) in the cytoplasm. L-Histidinol:NAD+ oxidoreductase (EC 1.1.1.23), encoded by TTC0370.
- H2O + Nicotinamide adenine dinucleotide (NAD) + L-Histidinal -> L-Histidine + Hydron + Nicotinamide adenine dinucleotide (NADH) in the cytoplasm. L-histidinal:NAD+ oxidoreductase (EC 1.1.1.23), encoded by TTC0370.
- H2O + Nicotinamide adenine dinucleotide (NAD) + Imidazole-4-acetaldehyde -> Hydron + Nicotinamide adenine dinucleotide (NADH) + 4-Imidazoleacetate in the cytoplasm. Imidazole acetaldehyde:NAD+ oxidoreductase (EC 1.2.1.3), encoded by TTC0513.

Genes: TTC1866, TTC1080, TTC0801, TTC0062, TTC1079, TTC0061, TTC0060, TT_P0022, TTC1652, TTC0370, TTC0513

Subsystem: Histidine Metabolism